# plaR regulon

Organism: Escherichia coli str. K-12 substr. MG1655
Source: Abasy Atlas

Repressed targets (10):
- sgbH (b3581), 3-keto-L-gulonate 6-phosphate decarboxylase: strong evidence
- sgbE (b3583), L-ribulose-5-phosphate 4-epimerase: strong evidence
- lyx (b3580), L-xylulose kinase: strong evidence
- plaR, DNA-binding transcriptional repressor PlaR: strong evidence
- sgbU (b3582), predicted L-xylulose 5-phosphate 3-epimerase: strong evidence
- yiaK (b3575), 2,3-diketo-L-gulonate reductase monomer: strong evidence
- yiaM (b3577), 2,3-diketo-L-gulonate:Na+ symporter - membrane subunit: strong evidence
- yiaL (b3576), conserved protein: strong evidence
- yiaO (b3579), 2,3-diketo-L-gulonate:Na+ symporter - periplasmic binding protein: strong evidence
- yiaN (b3578), 2,3-diketo-L-gulonate:Na+ symporter - membrane subunit: strong evidence

Regulator gene: DNA-binding transcriptional repressor PlaR
